Nmt1 (MGI:MGI:102579)
Organism: Mus musculus
Type: Gene Ontology causal activity model

Annotated activities:
- Nmt1 has glycylpeptide N-tetradecanoyltransferase activity [mutant phenotype: PMID 15753093]
- Nmt1 acts causally upstream of or within N-terminal peptidyl-glycine N-myristoylation [sequence orthology: PMID 9506952]
- Nmt1 acts causally upstream of or within N-terminal protein myristoylation [mutant phenotype: PMID 15753093]
- Nmt1 acts causally upstream of or within in utero embryonic development [mutant phenotype: PMID 15753093]
Other statements:
- Nmt1 (located in cytoplasm) [author statement supported by traceable reference: PMID 9506952]